RDH5 (Homo sapiens): relations recorded in Recon X
The pairs below are inferred automatically from reactions and complexes. Any citations are for those, not for the pair itself.

RDH5 catalyses a step that follows the step catalysed by BCO1 [PMID 1503811, 10329026, 10799297, 11401432, 12226107, 12534290]; PNPLA4 [PMID 1503811, 10329026, 12226107, 12534290, 15955102].
RDH5 catalyses a step that precedes the step catalysed by LRAT [PMID 1503811, 10329026, 12226107, 12534290, 14596594, 15474300].
RDH5 controls consumption of 11-cis-retinal [PMID 1503811, 7836368, 12226107]; 11-cis-retinol [PMID 1503811, 7836368, 8884265, 10369264, 10617778, 11053295 and 5 more]; 13-cis-retinal [PMID 9115228]; all-trans-retinol [PMID 1503811, 7836368, 9115228, 12226107]; retinal [PMID 1503811, 7836368, 9115228, 10329026, 12226107, 12534290]; retinol [PMID 1503811, 10329026, 12226107, 12534290].
RDH5 controls production of 11-cis-retinal [PMID 1503811, 7836368, 8884265, 10369264, 10617778, 12226107 and 2 more]; 11-cis-retinol [PMID 1503811, 7836368, 12226107]; 13-cis-retinal [PMID 9115228]; all-trans-retinol [PMID 1503811, 7836368, 9115228, 12226107]; retinal [PMID 1503811, 7836368, 9115228, 10329026, 12226107, 12534290]; retinol [PMID 1503811, 10329026, 12226107, 12534290].